Pathway figure: A panorama of the multiple connections between hypoxia, metabolic rerouting, oxidative stress response, and cell defense mechanisms
Paper: Kluyveromyces lactis: A Suitable Yeast Model to Study Cellular Defense Mechanisms against Hypoxia-Induced Oxidative Stress. M. Isabel González Siso, et al. Oxid Med Cell Longev. 2012;2012:634674. PMC3425888, F1

Caption: A panorama of the multiple connections between hypoxia, metabolic rerouting, oxidative stress response, and cell defense mechanisms. Erg: ergosterol; PPP: pentoses phosphate pathway; TF: transcriptional factors.
